Regulator: BCL9 (BCL9 transcription coactivator)
Species: Homo sapiens
Database: CollecTRI2
Regulator class: transcription cofactor
Content: signed links from curated resources and from text mining of abstracts (ExTRI2); counts in brackets are statements of an increase or a decrease

Activated targets (12):
- CCN4 (cellular communication network factor 4): ExTRI2; PMID 17634527
- CCND1 (cyclin D1): ExTRI2 (3 up, 0 down); PMID 19738061, 16940750, 17634527
- CD44 (CD44 molecule (IN blood group)): ExTRI2; PMID 19738061
- CTNNB1 (catenin beta 1): ExTRI2 (3 up, 1 down); PMID 26998113, 22196480, 33767438, 31933739, 17499269, 30009824, 34566638
- DKK1 (dickkopf Wnt signaling pathway inhibitor 1): ExTRI2; PMID 17634527
- FGF18 (fibroblast growth factor 18): ExTRI2; PMID 16940750
- FGF20 (fibroblast growth factor 20): ExTRI2 (2 up, 0 down); PMID 17634527, 16465403, 16940750
- GCG (glucagon): ExTRI2; PMID 17634527
- HDAC9 (histone deacetylase 9): ExTRI2; PMID 27507882
- MMP2 (matrix metallopeptidase 2): ExTRI2; PMID 31827404
- MMP9 (matrix metallopeptidase 9): ExTRI2; PMID 31827404
- MYC (MYC proto-oncogene, bHLH transcription factor): ExTRI2 (2 up, 0 down); PMID 16510874, 17634527, 16940750

Repressed targets (8):
- GLI1 (GLI family zinc finger 1): ExTRI2; PMID 34417435
- AXIN2 (axin 2): ExTRI2; PMID 35027586
- PVR (PVR cell adhesion molecule): ExTRI2; PMID 34417435
- SNHG16 (small nucleolar RNA host gene 16): ExTRI2; PMID 30909141
- HNF4A (hepatocyte nuclear factor 4 alpha): ExTRI2; PMID 37309673
- HNF4G (hepatocyte nuclear factor 4 gamma): ExTRI2; PMID 37309673
- TCF7 (transcription factor 7): ExTRI2; PMID 35027586
- BAX (BCL2 associated X, apoptosis regulator): ExTRI2; PMID 31827404

Targets with no sign in the literature, given a positive sign by the database's default rules (2):
- CD96 (CD96 molecule): ExTRI2; PMID 34417435
- CD226 (CD226 molecule): ExTRI2; PMID 34417435
